Caption: Working model illustrating the putative regulatory pathway in pancreatic cancer stem cells that is stimulated by nicotine and inhibited by GABA. Nicotine simultaneously suppresses GABA while increasing stress neurotransmitter production, resulting in the cAMP-driven hyperactivity of the SHH pathway. Exogenous supplementation with GABA reverses these effects of nicotine.
Paper: Nicotine induces self-renewal of pancreatic cancer stem cells via neurotransmitter-driven activation of sonic hedgehog signaling. Mohammed H. Al-Wadei, et al. Eur J Cancer. ;52:188-196. PMC4698183, F6
Pathway figure: Working model illustrating the putative regulatory pathway in pancreatic cancer stem cells that is stimulated by nicotine and inhibited by GABA
